MNXR205785: reaction in the MetaNetX namespace

Reaction: NADH + H(+) + (3S,5R)-1-pyrroline-3-hydroxy-5-carboxylic acid = trans-4-hydroxy-L-proline + NAD(+)
Mass and charge balanced.
Compounds:
- NADH (MNXM10; chebi:57945), C21H27N7O14P2, charge -2, SMILES NC(=O)C1=CN([C@@H]2O[C@H](COP(=O)([O-])OP(=O)([O-])OC[C@H]3O[C@@H](N4C=NC5=C4N=CN=C5N)[C@H](O)[C@@H]3O)[C@@H](O)[C@H]2O)C=CC1
- H(+) (MNXM1; mnx:PROTON), H, charge 1, SMILES [H+]
- (3S,5R)-1-pyrroline-3-hydroxy-5-carboxylic acid (MNXM31144; chebi:37005), C5H7NO3, charge 0, SMILES O=C(O)[C@H]1C[C@H](O)C=N1
- trans-4-hydroxy-L-proline (MNXM736064; chebi:58375), C5H9NO3, charge 0, SMILES O=C([O-])[C@@H]1C[C@@H](O)C[NH2+]1
- NAD(+) (MNXM8; chebi:57540), C21H26N7O14P2, charge -1, SMILES NC(=O)C1=CC=C[N+]([C@@H]2O[C@H](COP(=O)([O-])OP(=O)([O-])OC[C@H]3O[C@@H](N4C=NC5=C4N=CN=C5N)[C@H](O)[C@@H]3O)[C@@H](O)[C@H]2O)=C1

The same reaction in each source database:
- VMH HPROxr: 2 h + Nicotinamide adenine dinucleotide - reduced + L-1-Pyrroline-3-hydroxy-5-carboxylate => Nicotinamide adenine dinucleotide + trans-4-hydroxy-L-proline
- VMH r0615: Nicotinamide adenine dinucleotide + trans-4-hydroxy-L-proline => 2 h + Nicotinamide adenine dinucleotide - reduced + L-1-Pyrroline-3-hydroxy-5-carboxylate
- VMH r0616: Nicotinamide adenine dinucleotide + trans-4-hydroxy-L-proline => 2 h + Nicotinamide adenine dinucleotide - reduced + L-1-Pyrroline-3-hydroxy-5-carboxylate
